Thermodynamics of the reactions of aspartate kinase (EC 2.7.2.4), NIST TECRDB

ATP(aq) + L-aspartate(aq) = ADP(aq) + 4-phospho-L-aspartate(aq)
  Black S.; Wright N.G.; J. Biol. Chem.; 213 27 (1955) Method: chromatography. Buffer: imidazole (0.05 mol dm-3).
  - K' 0.00035, T 288.15 K, pH 7, rating C